Estrone
Sparus aurata, Comparative Toxicogenomics Database, MeSH D004970

Estrone binds to protein:
- ESR1, ESR2A (PMID 19303142)
